# Texasin
KEGG compound C10536
Also called: 6,7-Dihydroxy-3-(4-methoxyphenyl)-4-benzopyrone

[Properties]
  Formula: C16H12O5
  Exact mass: 284.0685
  Mol weight: 284.26

[Classification]
  Lipids > PK  Polyketides > PK12 Flavonoids > PK1205 Isoflavonoids
  Phytochemical compounds > Flavonoids > Isoflavonoids > Isoflavones

[Cross-references]
  CAS: 897-46-1
  PubChem: 12719
  ChEBI: 9507
  LIPIDMAPS: LMPK12050101
  KNApSAcK: C00002579
  NIKKAJI: J195.195E
